MNXR162026: Phospholipid: diacylglycerol acyltransferase (16:0/16:1(9Z)/16:0)

Reaction: 1,2-Diacyl-sn-glycerol(16:0/16:1(9Z)) (MNXM1091511) + Phosphatidylethanolamine(18:2(9Z,12Z)/16:0) (MNXM1093889) = 1-18:2(9Z,12Z)-2-lysophosphatidylethanolamine (MNXM1091656) + Triacylglycerol (16:0/16:1(9Z)/16:0) (MNXM1094176)
Not balanced or not checked.
Compounds:
- 1,2-Diacyl-sn-glycerol(16:0/16:1(9Z)) (MNXM1091511; biggM:12dgr1601619Z)
- Phosphatidylethanolamine(18:2(9Z,12Z)/16:0) (MNXM1093889; biggM:pe182n6160)
- 1-18:2(9Z,12Z)-2-lysophosphatidylethanolamine (MNXM1091656; biggM:1agpe182)
- Triacylglycerol (16:0/16:1(9Z)/16:0) (MNXM1094176; biggM:tag1601619Z160)

The same reaction in each source database:
- BiGG PLDAGAT_PALM_HDE_PALM_PE_16_c (Phospholipid: diacylglycerol acyltransferase (16:0/16:1(9Z)/16:0)): 1-18:2(9Z,12Z)-2-lysophosphatidylethanolamine + Triacylglycerol (16:0/16:1(9Z)/16:0) = 1,2-Diacyl-sn-glycerol(16:0/16:1(9Z)) + Phosphatidylethanolamine(18:2(9Z,12Z)/16:0)
